Pathway figure: Expected 13C labeling patterns in mitochondrial Krebs cycle intermediates and byproducts with [U-13C]-Glc as tracer
Paper: Altered regulation of metabolic pathways in human lung cancer discerned by 13C stable isotope-resolved metabolomics (SIRM). Teresa WM Fan, et al. Mol Cancer. 2009;8:41-41. PMC2717907, F6

Caption: Expected 13C labeling patterns in mitochondrial Krebs cycle intermediates and byproducts with [U-13C]-Glc as tracer. The cycle reactions are depicted without (panel A) or with (panel B) anaplerotic pyruvate carboxylase (PC) reaction and the 13C positional isotopomer patterns illustrated are the result of one cycle turn. In the absence of pyruvate carboxylation, Glu is labeled at C4 and C5 positions via the forward cycle reactions while Glu is labeled at C2 and C3 when pyruvate carboxylation is active (panels A and B). The possibility that a separate pool of pyruvate derived from Ala for entry into the Krebs cycle via pyruvate carboxylation is depicted in panel B, along with the contribution of the non-oxidative branch of the pentose phosphate pathway (PPP) to the pyruvate pool. Isotopic scrambling occurs at the symmetric succinate, leading to the redistribution of 13C labels into its four carbons, two each at a time (blue and green carbons). Red or blue and green letter C's represent 13C labeled carbons before or after scrambling, respectively; blue pyruvate denotes a separate pool of pyruvate; solid and dashed arrows denote favorable single and multi-step reactions, respectively; open arrows in panel A delineate 13C-labeled OAA after one turn from unlabeled pre-existing OAA.
